MNXR184118: signal peptidase I

Reaction: Peptides-holder + a leader sequence = a peptide with a leader sequence + H2O
Not balanced or not checked.
Compounds:
- Peptides-holder (MNXM1091371; seedM:cpd36163), C2H3NO2*2, charge 0, SMILES [*][NH2+][C@@H]([*])C(=O)[O-]
- a leader sequence (MNXM12094; metacycM:Leader-Sequences)
- a peptide with a leader sequence (MNXM20364; metacycM:Peptides-with-Leader-Sequence)
- H2O (WATER; mnx:WATER), H2O, charge 0, SMILES [H]O[H]
EC numbers: 3.4.21.89 (signal peptidase I)

The same reaction in each source database:
- ModelSEED rxn41562: H2O + Peptides-with-Leader-Sequence = Leader-Sequences + Peptides-holder
